KLHL33 (Homo sapiens): relations recorded in Comparative Toxicogenomics Database

KLHL33 is affected by Resveratrol [PMID 23557933]; aflatoxin B1 [PMID 30157460]; benzo[a]pyrene [PMID 27901495]; bisphenol A [PMID 31601247]; silicon dioxide [PMID 34973136].